RHEA:28919: 4-aminobutanoate(in) + L-glutamate(out) = 4-aminobutanoate(out) + L-glutamate(in)

Left side:
- 4-aminobutanoate [γ-aminobutyric acid zwitterion] (inside): CHEBI:59888; formula C4H9NO2, charge 0; SMILES [NH3+]CCCC(=O)[O-]
- L-glutamate [L-glutamate(1−)] (outside): CHEBI:29985; formula C5H8NO4, charge -1; SMILES [NH3+][C@@H](CCC(=O)[O-])C(=O)[O-]
Right side:
- 4-aminobutanoate [γ-aminobutyric acid zwitterion] (outside): CHEBI:59888; formula C4H9NO2, charge 0; SMILES [NH3+]CCCC(=O)[O-]
- L-glutamate [L-glutamate(1−)] (inside): CHEBI:29985; formula C5H8NO4, charge -1; SMILES [NH3+][C@@H](CCC(=O)[O-])C(=O)[O-]
Reaction SMILES (left to right): [NH3+]CCCC(=O)[O-].[NH3+][C@@H](CCC(=O)[O-])C(=O)[O-]>>[NH3+]CCCC(=O)[O-].[NH3+][C@@H](CCC(=O)[O-])C(=O)[O-]
Status: approved, transport across a membrane, chemically balanced.
Cross-references: EcoCyc TRANS-RXN-261; MetaCyc TRANS-RXN-261

Enzymes curated in Swiss-Prot (6 proteins, 6 organisms):
- Escherichia coli (strain K12): gadC, Glutamate/gamma-aminobutyrate antiporter (P63235; experimental; PMID:22407317, PMID:23589309)
- Escherichia coli O157:H7: gadC, Glutamate/gamma-aminobutyrate antiporter (P58229; by similarity)
- Escherichia coli O6:H1 (strain CFT073 / ATCC 700928 / UPEC): gadC, Glutamate/gamma-aminobutyrate antiporter (Q8FHG6; by similarity)
- Lactococcus lactis subsp. cremoris (strain MG1363): gadC, Glutamate/gamma-aminobutyrate antiporter (O30417; by similarity)
- Lactococcus lactis subsp. lactis (strain IL1403) (Streptococcus lactis): gadC, Glutamate/gamma-aminobutyrate antiporter (Q9CG19; by similarity)
- Shigella flexneri: gadC, Glutamate/gamma-aminobutyrate antiporter (P63236; by similarity)

Literature: PMID:22407317, PMID:23589309, PMID:30498489
